Dysregulated protein phosphorylation: A determining condition in the continuum of brain aging and Alzheimer's disease
Dysregulated protein phosphorylation: A determining condition in the continuum of brain aging and Alzheimer's disease. Isidro Ferrer, et al. Brain Pathol. 2021 Nov;31(6):e12996. PMC8549032, F5

Interactomes of the dysregulated cytoskeletal, membrane, and synaptic (phospho)proteins in the entorhinal cortex (EC) and frontal cortex area 8 (FC) at different stages of NFT pathology (stages I–II, III–IV, and V–VI of Braak). A large number of (phospho)proteins are dysregulated at the first stages (I–II) in the EC and FC. Most dysregulation occurs at the middle stages (III–IV) of AD‐related pathology. Dysregulated proteins were artificially combined with proteins linked to β‐amyloid formation (red balls), including β‐amyloid precursor protein (APP), presenilin1 (PSEN1), presenilin 2 (PSEN2), β‐secretase 1 (BACE1), BACE 2, apolipoprotein E (ApoE4), aph‐1 homolog A γ‐secretase subunit (APH1A), APH1B, nicastrin (NCT/NCSTN), presenilin enhancer γ‐secretase subunit (PEN2/PSENEN), neprilysin (NEP/MME), and insulin‐degrading enzyme (IDE). Close interactions between the proteins of the membranes and cytoskeleton, and proteins of the β‐amyloidogenic pathway, are depicted. The endoplasmic reticulum membrane proteins reticulon 3 (RTN3) and reticulon 4 (RTN4) (arrows) are constant elements in all the stages and regions
